# Hydroxyspheroidene + 2 Oxygen + 4 Reduced ferredoxin + 4 H+ <=> Hydroxyspheroidenone + 3 H2O + 4 Oxidized ferredoxin
KEGG reaction R07538

[Equation]
Hydroxyspheroidene + 2 Oxygen + 4 Reduced ferredoxin + 4 H+ <=> Hydroxyspheroidenone + 3 H2O + 4 Oxidized ferredoxin

[Compounds]
H2O (C00001, H2O)
Oxygen (C00007, O2)
H+ (C00080, H)
Reduced ferredoxin (C00138)
Oxidized ferredoxin (C00139)
Hydroxyspheroidene (C15902, C41H62O2)
Hydroxyspheroidenone (C15905, C41H60O3)

[Substrate-product pairs]
Hydroxyspheroidene / Hydroxyspheroidenone (RC02084)

[Pathways]
Carotenoid biosynthesis (map00906)
Metabolic pathways (map01100)
Biosynthesis of secondary metabolites (map01110)

[Enzymes]
spheroidene monooxygenase (EC 1.14.15.9)

[Orthologs]
spheroidene monooxygenase (crtA, K09847)

[Comment]
spheroidene monooxygenase(crtA)
